TICAM1
Type: protein
Organism: Homo sapiens
Identifier: Q8IUC6
Protein name: TIR domain-containing adapter molecule 1

Targets:
TICAM1 up-regulates the activity of RIPK1 by binding. PMID 20404851
TICAM1 up-regulates the activity of TBK1 by binding. PMID 14530355